Narasin (USP/INN)
KEGG drug D05122
Also called: Narasin A; Monteban (TN)

[Properties]
* Formula: C43H72O11
* Exact mass: 764.5075
* Mol weight: 765.02

[Efficacy]
* Coccidiostat (veterinary), Growth stimulant (veterinary)

[Comment]
* ionophore

[Cross-references]
* CAS: 55134-13-9
* PubChem: 47206847
* ChEBI: 183815
* LigandBox: D05122
* J-GLOBAL: J12.902J
